The Drosophila AWP1 ortholog Doctor No regulates JAK/STAT signaling in left–right asymmetry in the gut (Dmel)
GO-CAM causal activity model. Organism: Drosophila melanogaster.
Gene products: Stat92E, dome, drn, hop, upd1

Activities:
1. activity of drn [PMID 36861793]
   occurs in: cytoplasm [PMID 36861793]
   part of: determination of digestive tract left/right asymmetry [PMID 36861793]; positive regulation of receptor signaling pathway via JAK-STAT [PMID 36861793]

2. activity of Stat92E [PMID 36861793]
   part of: determination of digestive tract left/right asymmetry [PMID 36861793]; cell surface receptor signaling pathway via JAK-STAT [PMID 36861793]

3. activity of hop [PMID 36861793]
   part of: determination of digestive tract left/right asymmetry [PMID 36861793]

4. activity of dome [PMID 36861793]
   part of: determination of digestive tract left/right asymmetry [PMID 36861793]

5. activity of upd1 [PMID 36861793]
   part of: determination of digestive tract left/right asymmetry [PMID 36861793]